Reaction: 2-Aminobenzoyl-AIKFG-3-nitrotyrosine + H2O <-> 2-Aminobenzoyl-AIK + FG-3-nitrotyrosine (SABIO-RK)

Streptococcus pyogenes: streptopain (EC 3.4.22.10), speB (P0C0J0). Source: Substrate specificity of the streptococcal cysteine protease (PMID 11553627).
  - 2-Aminobenzoyl-AIKFG-3-nitrotyrosine + H2O => FG-3-nitrotyrosine + 2-Aminobenzoyl-AIK
  values for wildtype, pH 7.0: kcat/Km(2-Aminobenzoyl-AIKFG-3-nitrotyrosine) 3.2e+05 M^-1 s^-1